MNXR159009: Isoamylase

Reaction: Branching glycogen 4 units (MNXM1092602) + H2O (WATER) = alpha-maltotetraose (MNXM1104617)
Not balanced or not checked.
Compounds:
- Branching glycogen 4 units (MNXM1092602; biggM:bglyg4n)
- H2O (WATER; mnx:WATER), H2O, charge 0, SMILES [H]O[H]
- alpha-maltotetraose (MNXM1104617; chebi:61988), C24H42O21, charge 0, SMILES OC[C@H]1O[C@H](O[C@H]2[C@H](O)[C@@H](O)[C@@H](O[C@H]3[C@H](O)[C@@H](O)[C@@H](O[C@H]4[C@H](O)[C@@H](O)[C@@H](O)O[C@@H]4CO)O[C@@H]3CO)O[C@@H]2CO)[C@H](O)[C@@H](O)[C@@H]1O

The same reaction in each source database:
- BiGG ISOAML (Isoamylase): Maltotetraose = H2O H2O + Branching glycogen  4 units
